Pathway figure: Modeled DDIs for phenytoin
Paper: Comprehensive Physiologically Based Pharmacokinetic Model to Assess Drug–Drug Interactions of Phenytoin. Leyanis Rodriguez-Vera, et al. Pharmaceutics. 2023 Oct;15(10). PMC10609929, F2
Candidate Homo sapiens genes, from OCR of the figure and alias matching: CYP2C9, CYP2C19, CYP3A4

Caption: Overview of the modeled DDIs for phenytoin. Black arrow means sensitive victim in the specific metabolic pathway for phenytoin (CYP2C9 and CYP2C19) and itraconazole (CYP3A4). Red curve line means inhibition, e.g., fluconazole is a competitive inhibitor of phenytoin’s CYP2C9- and CYP2C19-mediated metabolism. Omeprazole inhibits the CYP2C19-mediated enzymatic conversion of phenytoin via competitive inhibition and mechanism-based inactivation (MBI). Green curve means the induction, e.g., phenytoin induces the CYP3A4-mediated enzymatic biotransformation of itraconazole.
